Organism: Salmonella paratyphi A (strain AKU_12601)

Member: Fructose-1,6-bisphosphatase class 1, gene fbp (SSPA3934), UniProt B5BKN5, EC 3.1.3.11
  beta-D-fructose 1,6-bisphosphate + H2O = beta-D-fructose 6-phosphate + phosphate [RHEA:11064]
  Cofactors: Mg(2+)
  Location: Cytoplasm
  Evidence for the pathway: by sequence model
Member: Phosphoenolpyruvate carboxykinase (ATP), gene pckA (SSPA3140), UniProt B5BHF8, EC 4.1.1.49
  oxaloacetate + ATP = phosphoenolpyruvate + ADP + CO2 [RHEA:18617]
  Cofactors: Mn(2+)
  Location: Cytoplasm
  Evidence for the pathway: by sequence model
Member: Glucose-6-phosphate isomerase, gene pgi (SSPA3747), UniProt B5BJU4, EC 5.3.1.9
  alpha-D-glucose 6-phosphate = beta-D-fructose 6-phosphate [RHEA:11816]
  Location: Cytoplasm
  Evidence for the pathway: by sequence model
Member: Triosephosphate isomerase, gene tpiA (SSPA3652), UniProt B5BJJ8, EC 5.3.1.1
  D-glyceraldehyde 3-phosphate = dihydroxyacetone phosphate [RHEA:18585]
  Location: Cytoplasm
  Evidence for the pathway: by sequence model

Pathway: gluconeogenesis (carbohydrate biosynthesis) in Salmonella paratyphi A (strain AKU_12601).
